Caption: Bluish green arrows represent glycosylation steps using UDP-glucose as a sugar donor, blue arrows represent the biosynthetic pathway of UDP-rhamnose and glycosylation steps using UDP-rhamnose as a sugar donor. Multi-step conversions were presented as multi arrows. Bluish green marked genes represented previous reported genes and the bule marked gene represented the identified one in this study. PPD protopanaxadiol, PPT protopanaxatriol.
Paper: Pathway elucidation of bioactive rhamnosylated ginsenosides in Panax ginseng and their de novo high-level production by engineered Saccharomyces cerevisiae. Chaojing Li, et al. Commun Biol. 2022;5:775. PMC9345943, F1
Pathway figure: Proposed pathway for de novo biosynthesis of ginsenosides Rg2 and Re in engineered yeast strains
